Acephate
KEGG compound C14426
Also called: O,S-Dimethylacetylphosphoroamidothioate

[Properties]
  Formula: C4H10NO3PS
  Exact mass: 183.0119
  Mol weight: 183.1659

[Classification]
  Pesticides > Pesticides > Insecticides > Phosphoramido insecticides

[Cross-references]
  CAS: 30560-19-1
  PubChem: 17395426
  ChEBI: 34520
  NIKKAJI: J4.532B
